Cysteine and methionine metabolism

ModelSEED model template for Gram-positive bacteria, version 7. Each reaction is followed by the functional roles that bring it into a model.

S-Adenosyl-L-methionine <=> H+ + 5-Methylthioadenosine + 1-Aminocyclopropane-1-carboxylate (rxn00128; conditional)
H2O + 5-Methylthioadenosine <=> Adenine + 5-Methylthio-D-ribose (rxn01021; conditional)
  requires: S-adenosylhomocysteine nucleosidase (EC 3.2.2.9) AND 5'-methylthioadenosine nucleosidase (EC 3.2.2.16)
ATP + 5-Methylthio-D-ribose => ADP + H+ + methylthioribose-1-phosphate (rxn02894; conditional)
  requires: 5-methylthioribose kinase (EC 2.7.1.100)
methylthioribose-1-phosphate <=> methylthioribulose-1-phosphate (rxn03057; conditional)
  requires: Methylthioribose-1-phosphate isomerase (EC 5.3.1.23) OR S-methyl-5-thioribose-1-phosphate isomerase (EC 5.3.1.23)
methylthioribulose-1-phosphate => H2O + 2,3-diketo5-methylthio-1-phosphopentane (rxn05104; conditional)
  requires: Methylthioribulose-1-phosphate dehydratase (EC 4.2.1.109)
2,3-diketo5-methylthio-1-phosphopentane <=> 2-Hydroxy-3-keto-5-methylthiopentenyl-1-phosphate (rxn05105; conditional)
  requires: 2,3-diketo-5-methylthiopentyl-1-phosphate enolase OR 2,3-diketo-5-methylthiopentyl-1-phosphate enolase-phosphatase (EC 3.1.3.77) OR 2,3-diketo-5-methylthiopentyl-1-phosphate enolase (EC 5.3.2.5)
H2O + 2-Hydroxy-3-keto-5-methylthiopentenyl-1-phosphate => Phosphate + 1,2-dihydroxy-3-keto-5-methylthiopentene (rxn05106; conditional)
  requires: 2,3-diketo-5-methylthiopentyl-1-phosphate enolase-phosphatase (EC 3.1.3.77) OR 2-hydroxy-3-keto-5-methylthiopentenyl-1-phosphate phosphatase OR 2-hydroxy-3-keto-5-methylthiopentenyl-1-phosphate phosphatase (EC 3.1.3.87)
O2 + 1,2-dihydroxy-3-keto-5-methylthiopentene => Formate + H+ + CO + 3-Methylthiopropionate (rxn05091; conditional)
H2O + S-Adenosyl-homocysteine => Homocysteine + Adenosine (rxn00141; conditional)
  requires: Adenosylhomocysteinase (EC 3.3.1.1)
S-Adenosyl-L-methionine + Homocysteine => S-Adenosyl-homocysteine + L-Methionine + H+ (rxn00452; conditional)
  requires: Homocysteine S-methyltransferase (EC 2.1.1.10)
H2O + ATP + L-Methionine => Phosphate + PPi + S-Adenosyl-L-methionine + H+ (rxn00126; conditional)
  requires: Archaeal S-adenosylmethionine synthetase (EC 2.5.1.6) OR S-adenosylmethionine synthetase (EC 2.5.1.6) OR S-adenosylmethionine synthetase, archaeal (EC 2.5.1.6)
H2O + S-Adenosyl-homocysteine <=> Adenine + S-Ribosylhomocysteine (rxn00143; conditional)
  requires: S-adenosylhomocysteine nucleosidase (EC 3.2.2.9)
S-Ribosylhomocysteine => Homocysteine + N-(3-Oxododecanoyl)homoserine lactone (rxn14169; conditional)
  requires: S-ribosylhomocysteine lyase (EC 4.4.1.21)
Homocysteine + 5-Methyltetrahydrofolate <=> L-Methionine + Tetrahydrofolate (rxn00693; conditional)
  requires: 5-methyltetrahydrofolate--homocysteine methyltransferase (EC 2.1.1.13) OR Methionine synthase activation domain (EC 2.1.1.13) OR (5-methyltetrahydrofolate--homocysteine methyltransferase (EC 2.1.1.13), C-terminal domain AND 5-methyltetrahydrofolate--homocysteine methyltransferase (EC 2.1.1.13), N-terminal domain)
H2O + O2 + L-Methionine => NH3 + H2O2 + 4-methylthio 2-oxobutyrate (rxn00450; conditional)
L-Glutamate + 4-methylthio 2-oxobutyrate <=> 2-Oxoglutarate + L-Methionine (rxn05108; conditional)
  requires: Glutamine-dependent 2-keto-4-methylthiobutyrate transaminase
H2O + L-Methionine <=> NH3 + 2-Oxobutyrate + MTTL (rxn00456; conditional)
  requires: Methionine gamma-lyase (EC 4.4.1.11)
Acetyl-CoA + L-Serine => CoA + O-Acetyl-L-serine (rxn00423; conditional)
  requires: Serine acetyltransferase (EC 2.3.1.30)
H2S + O-Acetyl-L-serine => Acetate + L-Cysteine (rxn00649; conditional)
  requires: Cysteine synthase (EC 2.5.1.47) OR Cysteine synthase B (EC 2.5.1.47)
H2O + L-Cysteine => NH3 + Pyruvate + H+ + H2S (rxn00566; conditional)
  requires: Cystathionine gamma-lyase (EC 4.4.1.1) OR cysteine-S-conjugate beta-lyase (EC 4.4.1.13)
Sulfite + L-Cysteine <=> H+ + H2S + L-Cysteate (rxn00651; conditional)
2-Oxoglutarate + L-Cysteine <=> L-Glutamate + Mercaptopyruvate (rxn00647; conditional)
  requires: Aspartate aminotransferase (EC 2.6.1.1)
NAD + 3-Mercaptolactate <=> NADH + H+ + Mercaptopyruvate (rxn02228; conditional)
L-Serine <=> H2O + Dehydroalanine (rxn00426; conditional)
H+ + 3-Sulfinoalanine <=> L-Alanine + Sulfur dioxide (rxn00624; conditional)
  requires: L-aspartate-beta-decarboxylase AND L-aspartate beta-decarboxylase (EC 4.1.1.12)
2 GSH + L-Cystine <=> 2 L-Cysteine + Oxidized glutathione (rxn00826; conditional)
L-Cysteine <=> D-Cysteine (rxn00652; conditional)
2 GSH + Homocystine <=> Oxidized glutathione + 2 Homocysteine (rxn00956; conditional)
Homocysteine + 5-Methyltetrahydropteroyltri-L-glutamate <=> L-Methionine + Tetrahydropteroyltri-L-glutamate (rxn03052; conditional)
  requires: 5-methyltetrahydropteroyltriglutamate--homocysteine methyltransferase (EC 2.1.1.14)
H2O + L-Methionine + trdox <=> L-Methionine S-oxide + trdrd (rxn06077; conditional)
  requires: Peptide methionine sulfoxide reductase MsrA (EC 1.8.4.11) OR Peptide-methionine (S)-S-oxide reductase MsrA (EC 1.8.4.11) OR Free methionine-(R)-sulfoxide reductase, contains GAF domain
H2S2O3 + O-Acetyl-L-homoserine + trdrd => Acetate + H+ + Sulfite + Homocysteine + trdox (rxn06078; conditional)
  requires: O-acetylhomoserine sulfhydrylase (EC 2.5.1.49)
Acetyl-CoA + L-Homoserine => CoA + O-Acetyl-L-homoserine (rxn01303; conditional)
  requires: Homoserine O-acetyltransferase (EC 2.3.1.31)
H2S + O-Acetyl-L-homoserine => Acetate + Homocysteine (rxn00952; conditional)
  requires: O-acetylhomoserine sulfhydrylase (EC 2.5.1.49)
Succinyl-CoA + L-Homoserine => CoA + O-Succinyl-L-homoserine (rxn01304; conditional)
  requires: Homoserine O-succinyltransferase (EC 2.3.1.46)
H2O + O-Succinyl-L-homoserine => NH3 + Succinate + H+ + 2-Oxobutyrate (rxn00740; conditional)
  requires: Cystathionine gamma-synthase (EC 2.5.1.48)
H2O + L-Cystine <=> NH3 + Pyruvate + Thiocysteine (rxn01735; conditional)
H2O + D-Cysteine <=> NH3 + Pyruvate + H+ + H2S (rxn01365; conditional)
  requires: D-cysteine desulfhydrase (EC 4.4.1.15)
H2O + NAD + 3-Sulfinoalanine <=> NADH + NH3 + H+ + 3-Sulfinopyruvate (rxn01905; conditional)
2-Oxoglutarate + 3-Sulfinoalanine <=> L-Glutamate + 3-Sulfinopyruvate (rxn01906; conditional)
2-Oxoglutarate + L-Cysteate <=> L-Glutamate + 3-Sulfopyruvate (rxn01757; conditional)
  requires: Aspartate aminotransferase (EC 2.6.1.1)
NAD + (S)-3-Sulfolactate <=> NADH + H+ + 3-Sulfopyruvate (rxn03963; conditional)
NADP + (2R)-3-Sulfolactate <=> NADPH + H+ + 3-Sulfopyruvate (rxn04935; conditional)
3-Sulfolactate <=> Pyruvate + Sulfite (rxn07449; conditional)
Sulfite + Mercaptopyruvate <=> Pyruvate + H2S2O3 (rxn02229; conditional)
H2O + L-Cysteate <=> NH3 + Pyruvate + Sulfite (rxn07450; conditional)
Phosphate + 5-Methylthioadenosine <=> Adenine + methylthioribose-1-phosphate (rxn01022; conditional)
  requires: 5'-methylthioadenosine phosphorylase (EC 2.4.2.28)
H2S2O3 + O-Acetyl-L-serine <=> Acetate + H+ + S-sulfocysteine (rxn02246; conditional)
  requires: Cysteine synthase B (EC 2.5.1.47)
L-Cysteine + O-Acetyl-L-homoserine <=> Acetate + H+ + Cystathionine (rxn02302; conditional)
  requires: Cystathionine gamma-synthase (EC 2.5.1.48)
O2 + L-Ascorbate + 1-Aminocyclopropane-1-carboxylate => 2 H2O + CO2 + HCN + Dehydroascorbate + Ethylene (rxn04992; conditional)
H+ + H2S + phosphoserine => Phosphate + L-Cysteine (rxn05035; conditional)
L-Cysteine + O-Succinyl-L-homoserine => Succinate + H+ + L-Cystathionine (rxn15395; conditional)
  requires: Cystathionine gamma-synthase (EC 2.5.1.48) OR O-succinylhomoserine sulfhydrylase (EC 2.5.1.48)
O2 + 1,2-dihydroxy-3-keto-5-methylthiopentene => Formate + 2 H+ + 4-methylthio 2-oxobutyrate (rxn05092; conditional)
  requires: 1,2-dihydroxy-3-keto-5-methylthiopentene dioxygenase (EC 1.13.11.54) OR acireductone dioxygenase [iron(II)-requiring] (EC 1.13.11.54)
H2O + 2,3-diketo5-methylthio-1-phosphopentane => Phosphate + 1,2-dihydroxy-3-keto-5-methylthiopentene (rxn05107; conditional)
  requires: 2,3-diketo-5-methylthiopentyl-1-phosphate enolase-phosphatase (EC 3.1.3.77)
H2S + O-Succinyl-L-homoserine => Succinate + Homocysteine (rxn05957; conditional)
  requires: Cystathionine gamma-synthase (EC 2.5.1.48) OR O-succinylhomoserine sulfhydrylase (EC 2.5.1.48)
L-Cysteine + O-Acetyl-L-homoserine => Acetate + H+ + L-Cystathionine (rxn28338; conditional)
  requires: Cystathionine gamma-synthase (EC 2.5.1.48)